A KEGG ortholog group

[Pathways]
* Quorum sensing (map02024)

Name of this ortholog: regulatory protein CylR1
KEGG ortholog K20387
Symbol: cylR1
